NrtR regulon
Chromobacterium violaceum ATCC 12472, RegPrecise 3

Biological process: NAD biosynthesis
Effector: Adenosine diphosphate ribose
Regulator family: NrtR
Regulator locus tag: CV0032
Regulog: NrtR - Various betaproteobacteria
Regulator type: Transcription factor
Regulation mode: repressor
Size: 3 genes in 2 operons
Method: comparative genomics reconstruction; positions are relative to the first gene's start codon

Regulated operons:
- nrtR. Sites: TTAGTTGGTTATTTCGACTAA at -47 (score 5.7); TTAGTTGAATTTTGCAACTAA at -4 (score 6.2). Genes: nrtR (CV0032): Nudix-related transcriptional regulator NrtR.
- prs-nadV. Sites: TTAGTTGCAAAATTCAACTAA at -119 (score 6.2); TTAGTCGAAATAACCAACTAA at -76 (score 5.7). Genes: prs (CV0033): Ribose-phosphate pyrophosphokinase (EC 2.7.6.1); nadV (CV0034): Nicotinamide phosphoribosyltransferase (EC 2.4.2.12).
